N-acetylhistamine
Mus musculus, Comparative Toxicogenomics Database, MeSH C021606

Effects on cell and tissue processes:
- [Arsenic affects histamine metabolic process] which results in increased abundance of N-acetylhistamine, in Serum (PMID 37888683)
- GW 4064 inhibits the reaction [[Arsenic affects histamine metabolic process] which results in increased abundance of N-acetylhistamine], in Serum (PMID 37888683)
